MED18: pathway-derived functional interactions
Reactome functional interaction network. Organism: Homo sapiens.

- MED18 acts on and is inhibited (-) by [activation, inhibition] TGFB1, TNF, WNT1, WNT10B.
- MED18 inhibits (-) and is acted on by [activation, inhibition, same reaction] CEBPA.
- MED18 is acted on by [expression control] GABPA, TAF1.
- MED18 is functionally linked, without direction, to [same complex, same reaction, shared input] CREBBP, HELZ2, NCOA1, NCOA2, RXRA.
- MED18 is functionally linked, without direction, to [same complex, same reaction] MED1.
- MED18 is functionally linked, without direction, to [same complex, shared input] EP300, FAM120B, NCOA3, PPARG, PPARGC1A, THRAP3.
- MED18 is functionally linked, without direction, to [same complex] CCNC, CDK19, CDK8, MED10, MED11, MED12, MED13, MED13L, MED14, MED15, MED16, MED17, MED19, MED20, MED21, MED22, MED23, MED24, MED25, MED26, MED27, MED28, MED29, MED30, MED31, MED4, MED6, MED7, MED8, MED9.
- MED18 is functionally linked, without direction, to [same reaction] CARM1, CCND3, CDK4, CEBPB, CHD9, EBF1, NCOA6, PPARA, SMARCD3, TBL1X, TBL1XR1, TGS1.
- MED18 is functionally linked, without direction, to [shared input] FABP4, HDAC3, NCOR1, NCOR2.